Pathway figure: The MEP and MVA pathways
Paper: Enhancement of the catalytic activity of Isopentenyl diphosphate isomerase (IDI) from Saccharomyces cerevisiae through random and site-directed mutagenesis. Hailin Chen, et al. Microb Cell Fact. 2018;17:65. PMC5925831, Fig. 1
Possible Homo sapiens genes, matched automatically to the figure's text: MVD, SLC25A1, PMVK

Caption: The MEP and MVA pathways. In the MVA pathway, a series of enzymes catalyze two molecules of acetyl-CoA into IPP, which is then isomerized by IDI to its isomer—DMAPP. In the MEP pathway, glyceraldehyde 3-phosphate and pyruvate are converted to IPP and DMAPP. At the same time, IDI as an isomerase, functions to balance the amount of IPP and DMAPP. Under the catalysis by the downstream enzymes, DMAPP enters the synthesis pathway of the target product
